MNXR181473: alcohol dehydrogenase [NAD(P)+]

Reaction: NADH + 5-triacontenal = triacontan-1-ol + NAD(+)
Not balanced or not checked.
Compounds:
- NADH (MNXM10; chebi:57945), C21H27N7O14P2, charge -2, SMILES NC(=O)C1=CN([C@@H]2O[C@H](COP(=O)([O-])OP(=O)([O-])OC[C@H]3O[C@@H](N4C=NC5=C4N=CN=C5N)[C@H](O)[C@@H]3O)[C@@H](O)[C@H]2O)C=CC1
- 5-triacontenal (MNXM38304; metacycM:CPD-7914), C30H58O, charge 0, SMILES CCCCCCCCCCCCCCCCCCCCCCCC/C=C/CCCC=O
- triacontan-1-ol (MNXM87692; chebi:28409), C30H62O, charge 0, SMILES CCCCCCCCCCCCCCCCCCCCCCCCCCCCCCO
- NAD(+) (MNXM8; chebi:57540), C21H26N7O14P2, charge -1, SMILES NC(=O)C1=CC=C[N+]([C@@H]2O[C@H](COP(=O)([O-])OP(=O)([O-])OC[C@H]3O[C@@H](N4C=NC5=C4N=CN=C5N)[C@H](O)[C@@H]3O)[C@@H](O)[C@H]2O)=C1
EC numbers: 1.1.1.71 (alcohol dehydrogenase [NAD(P)(+)])

The same reaction in each source database:
- ModelSEED rxn36146 (alcohol dehydrogenase [NAD(P)+]; ALCOHOL-DEHYDROGENASE-NADP+-RXN.c.metaexp.CPD-7877_CPD-7914_NAD_NADH; alcohol dehydrogenase [NAD(P)]; alcohol:NAD(P)+ oxidoreductase; aldehyde reductase (NADPH/NADH); retinal reductase): NAD + 1-Triacontanol = NADH + 3 H+ + 5-triacontenal
